A KEGG ortholog group

## Functional classification
  KEGG Orthology (KO) > Brite Hierarchies > Protein families: signaling and cellular processes > Ion channels
  Ion channels > Voltage-gated cation channels > Potassium channel, inwardly-rectifying (Kir)

The ortholog described above: potassium inwardly-rectifying channel subfamily J, other
KEGG ortholog K05330
Symbol: KCNJN

## Genes in model organisms
  Drosophila melanogaster (fruit fly): Irk3, Irk2, Irk1
  Caenorhabditis elegans (nematode): irk-3, irk-2, irk-1

## Cross-references
  GO: 0005242
  TC: 1.A.2.1.14 1.A.2.1.15

## References
  Lara J et al. Large-conductance Ca2+-activated potassium channels in secretory neurons. J Neurophysiol 82:1317-25 (1999) PMID:10482751
  Doring F et al. Inwardly rectifying K+ (Kir) channels in Drosophila. A crucial role of cellular milieu factors Kir channel function. J Biol Chem 277:25554-61 (2002) PMID:11964404
